One carbon pool by folate (SABIO-RK pathway)
Class: Metabolism of Cofactors and Vitamins

1. 5,10-Methylenetetrahydrofolate + dUMP <-> dTMP + Dihydrofolate
   thymidylate synthase (EC 2.1.1.45): Bacillus subtilis thyA1 (P0CI79), thyA2 (P11044); Bacteriophage T4 TD (P00471); Crithidia fasciculata Q23695; Escherichia coli thyA (P0A884); Homo sapiens TYMS (P04818); Lactobacillus casei thyA (P00469); Leishmania major LmjF06.0860 (P07382); Leishmania tropica; Rattus norvegicus; Toxoplasma gondii Q07422; Trypanosoma cruzi Q27793
   activators (+): Mg2+
   inhibitors (-): 4',5-Dibromopyridoxine; 4',5-Dichloropyridoxine; 5-FU; 5-Fluoro-dUMP; 5-Fluorodeoxypyrimidine; Aminopterin; E-5-(2-Bromovinyl)-2'-deoxyuridine monophosphate; Methotrexate; Pyridoxal phosphate; dCMP
   cofactors: Mg2+
2. 5,10-Methylenetetrahydrofolate + dUMP + FADH2 <-> dTMP + FAD + 5,6,7,8-Tetrahydrofolate
3. H+ + NADPH + 5,10-Methylenetetrahydrofolate + dUMP <-> dTMP + NADP+ + 5,6,7,8-Tetrahydrofolate
   thymidylate synthase (FAD) (EC 2.1.1.148): Chlamydia trachomatis A4IET9; Thermotoga maritima thyX (Q9WYT0)
   thymidylate synthase (EC 1.5.1.3 2.1.1.45): Leishmania major LmjF06.0860 (P07382); Toxoplasma gondii Q07422
   inhibitors (-): Eosin B
4. H2O + Glycine + 5,10-Methylenetetrahydrofolate <-> L-Serine + 5,6,7,8-Tetrahydrofolate
   glycine hydroxymethyltransferase (EC 2.1.2.1): Arabidopsis thaliana SHM4 (O23254), SHM2 (Q94C74), SHM3 (Q94JQ3); Bombyx mori 692975 (Q2F5L3); Escherichia coli glyA (P0A825); Geobacillus stearothermophilus glyA (Q7SIB6); Glycine max; Homo sapiens SHMT1 (P34896), SHMT2 (P34897); Macaca radiata; Oryctolagus cuniculus SHMT1 (P07511); Ovis aries SHMT1 (P35623); Plasmodium falciparum SHMT (Q8I566); Plasmodium vivax A5K8L9; Rattus norvegicus Shmt2 (Q5U3Z7), Shmt1 (Q6TXG7); Trypanosoma cruzi V5BBD6; Vigna radiata
   activators (+): L-Lysine; L-Methionine; NADH; Thiamine monophosphate
   inhibitors (-): 5,10-Methenyltetrahydrofolate; 5-Methyltetrahydrofolate; AMP; ATP; Aminopterin; Cycloserine; Dichloromethotrexate; Folate; Glycine; Methotrexate
   cofactors: Pyridoxal phosphate
5. Glycine + 5-Formiminotetrahydrofolate <-> 5,6,7,8-Tetrahydrofolate + N-Formiminoglycine
6. 10-Formyltetrahydrofolate + 5'-Phosphoribosylglycinamide <-> 5,6,7,8-Tetrahydrofolate + 5'-Phosphoribosyl-N-formylglycinamide
   phosphoribosylglycinamide formyltransferase (EC 2.1.2.2): Escherichia coli purN (P08179)
   inhibitors (-): (6S)-N10-Formyltetrahydrofolate
7. H2O + 5,10-Methenyltetrahydrofolate + 5'-Phosphoribosylglycinamide <-> 5,6,7,8-Tetrahydrofolate + 5'-Phosphoribosyl-N-formylglycinamide
8. 10-Formyltetrahydrofolate + 1-(5'-Phosphoribosyl)-5-amino-4-imidazolecarboxamide <-> 5,6,7,8-Tetrahydrofolate + 1-(5'-Phosphoribosyl)-5-formamido-4-imidazolecarboxamide
   phosphoribosylaminoimidazolecarboxamide formyltransferase (EC 2.1.2.3): Gallus gallus; Homo sapiens ATIC (P31939)
   inhibitors (-): BW1540; BW2315
9. 10-Formyltetrahydrofolate + L-Methionyl-tRNA(Met) <-> 5,6,7,8-Tetrahydrofolate + N-Formylmethionyl-tRNA(fMet)
   methionyl-tRNA formyltransferase (EC 2.1.2.9): Bos taurus MTFMT (O77480); Enterococcus faecalis fmt (Q82ZD8)
   inhibitors (-): tRNA(Met)
10. H2O + dCMP + 5,10-Methylenetetrahydrofolate <-> 5,6,7,8-Tetrahydrofolate + 2'-Deoxy-5-hydroxymethylcytidine 5'-phosphate
11. L-Homocysteine + 5-Methyltetrahydrofolate <-> L-Methionine + 5,6,7,8-Tetrahydrofolate
   methionine synthase (EC 2.1.1.13): Sus scrofa Q9MYZ4
12. 5,10-Methylenetetrahydrofolate + 2 Reduced ferredoxin <-> 2 Oxidized ferredoxin + 5-Methyltetrahydrofolate
13. H2O + 5,10-Methylenetetrahydrofolate + D-Alanine <-> 5,6,7,8-Tetrahydrofolate + 2-Methylserine
14. L-Glutamate + 5-Formiminotetrahydrofolate <-> 5,6,7,8-Tetrahydrofolate + N-Formimino-L-glutamate
   glutamate formimidoyltransferase (EC 2.1.2.5): Sus scrofa
15. L-Glutamate + 5-Formyltetrahydrofolate <-> 5,6,7,8-Tetrahydrofolate + N-Formyl-L-glutamate
16. 5-Formiminotetrahydrofolate <-> NH3 + 5,10-Methenyltetrahydrofolate
   formimidoyltetrahydrofolate cyclodeaminase (EC 4.3.1.4): Sus scrofa FTCD (P53603)
   activators (+): K+
   inhibitors (-): Aminopterin
17. 5,6,7,8-Tetrahydrofolate + Trimethylsulfonium <-> 5-Methyltetrahydrofolate + Dimethyl sulfide
18. 5,6,7,8-Tetrahydrofolate + S-Aminomethyldihydrolipoylprotein <-> NH3 + 5,10-Methylenetetrahydrofolate + Dihydrolipoylprotein
19. 5,6,7,8-Tetrahydrofolate + One carbon pool <-> 10-Formyltetrahydrofolate
   formate---tetrahydrofolate ligase (EC 1.5.1.5 3.5.4.9 6.3.4.3): Leishmania major FTHS (Q4Q735), Q4Q9F9
   methenyltetrahydrofolate cyclohydrolase (EC 1.5.1.5 3.5.4.9): Leishmania major Q4Q9F9
   inhibitors (-): 2,4-Diamino-6-(3,4-dichlorophenoxy)-quinazoline; 2,4-Diamino-6-benzyl-5-(3-phenylpropyl)-pyrimidine; 5,10-CO-THF; Methotrexate
20. NAD+ + Dihydrofolate <-> NADH + H+ + Folate
21. NADP+ + Dihydrofolate <-> H+ + NADPH + Folate
   dihydrofolate reductase (EC 1.5.1.3): Bos taurus DHFR (P00376); Lactobacillus casei folA (P00381); Leishmania tarentolae PTR1 (P42556)
   pteridine reductase (EC 1.5.1.33): Leishmania tarentolae
22. ATP + Formate + 5,6,7,8-Tetrahydrofolate <-> ADP + Phosphate + 10-Formyltetrahydrofolate
   formate---tetrahydrofolate ligase (EC 6.3.4.3): Leishmania major FTHS (Q4Q735); Methylobacterium extorquens fhs (Q83WS0); Pisum sativum; Sus scrofa
   inhibitors (-): 2,4-Diamino-6-(3,4-dichlorophenoxy)-quinazoline; 2,4-Diamino-6-benzyl-5-(3-phenylpropyl)-pyrimidine; 5,10-CO-THF; Methotrexate
23. NADP+ + 5,6,7,8-Tetrahydrofolate <-> H+ + NADPH + Dihydrofolate
   dihydrofolate reductase (EC 1.5.1.3): Bos taurus DHFR (P00376); Crithidia fasciculata Q23695; Crithidia oncopelti T1YUK5; Enterococcus faecalis; Enterococcus faecium folA (P00380); Escherichia coli P00383, folA (P0ABQ4), folM (P0AFS3); Gallus gallus DHFR (P00378); Geobacillus stearothermophilus; Homo sapiens DHFR (P00374); Lactobacillus casei folA (P00381); Leishmania major LmjF06.0860 (P07382), PTR1 (Q01782); Leishmania tarentolae PTR1 (P42556); Leishmania tropica; Mus musculus Dhfr (P00375); Plasmodium falciparum P13922, Q8I1R6; Pneumocystis carinii P16184; Pneumocystis jiroveci DHFR (Q9UUP5); Rattus norvegicus Dhfr (Q920D2); Toxoplasma gondii Q07422; Trypanosoma brucei brucei Q27783; Trypanosoma cruzi Q27793; unknown prokaryotic organism
   methylenetetrahydrofolate dehydrogenase (NADP+) (EC 1.5.1.5): Pisum sativum Q9ZTV0
   inhibitors (-): 10-Deaza-10-ethylaminopterin; 2,4-Diamino-1-(4'-butylphenyl)-1,6-dihydro-6,6-dimethyl-1,3,5-triazine; 2,4-Diamino-6-[N-(1'-naphthylmethylene)amino]quinazoline; 2,4-Diamino-6-[N-(2',3',4'-trimethoxybenzyl)(methyl)amino]quinazoline; 2,4-Diamino-6-[N-(2',3',4'-trimethoxybenzyl)amino]quinazoline; 2,4-Diamino-6-[N-(2',3'-naphthyl)(methyl)amino]quinazoline; 2,4-Diamino-6-[N-(2',4',5'-trimethoxybenzyl)amino]quinazoline; 2,4-Diamino-6-[N-(2',4',6'-trimethoxybenzyl)amino]quinazoline; 2,4-Diamino-6-[N-(2',4'-dimethoxybenzyl)(methyl)amino]-quinazoline; 2,4-Diamino-6-[N-(2',4'-dimethoxybenzyl)amino]quinazoline; 2,4-Diamino-6-[N-(2',5'-dimethoxybenzyl)-N-methylamino]pyrido[2,3-d]pyrimidine; 2,4-Diamino-6-[N-(2',5'-dimethoxybenzyl)-N-methylamino]quinazoline; 2,4-Diamino-6-[N-(2',5'-dimethoxybenzyl)amino]pyrido[2,3-d]pyrimidine; 2,4-Diamino-6-[N-(2',5'-dimethoxybenzyl)amino]quinazoline; 2,4-Diamino-6-[N-(3',4',5'-trimethoxybenzyl)amino]pyrido[2,3-d]pyrimidine; 2,4-Diamino-6-[N-(3',4',5'-trimethoxybenzyl)amino]quinazoline; 2,4-Diamino-6-[N-(3',4'-dimethoxybenzyl)-N-methylamino]quinazoline; 2,4-Diamino-6-[N-(3',5'-dimethoxybenzyl)-N-methylamino]pyrido[2,3-d]pyrimidine; 2,4-Diamino-6-[N-(3',5'-dimethoxybenzyl)amino]quinazoline; 2,4-Diamino-6-[N-(benzyl)amino]quinazoline; 2,4-Diamino-6-butylpyrido[2,3-d]pyrimidine; 2,4-Diaminopteridine; 2-Amino-1,4-dihydro-4,4,7,8-tetramethyl-s-triazino(1,2-a)-benzimidazole; 3-Amino-1-methyl-5H-pyrido(4,3-b)indole acetate; Aminopterin; Cycloguanil; Methotrexate; Methotrexate alpha,gamma-diamide; PY957; Piritrexim; Pyrimethamine; Trimethoprim; Trimetrexate
24. NAD+ + 5,6,7,8-Tetrahydrofolate <-> NADH + H+ + Dihydrofolate
   dihydrofolate reductase (EC 1.5.1.3): Escherichia coli; Homo sapiens DHFR (P00374); Mus musculus; unknown prokaryotic organism
25. NAD+ + 5,6,7,8-Tetrahydrofolate <-> NADH + H+ + Folate
26. 2 NADP+ + 5,6,7,8-Tetrahydrofolate <-> 2 H+ + 2 NADPH + Folate
   dihydrofolate reductase (EC 1.5.1.3): Lactobacillus casei folA (P00381); Leishmania major LmjF06.0860 (P07382), PTR1 (Q01782); Leishmania tarentolae PTR1 (P42556); Mus musculus
   pteridine reductase (EC 1.5.1.33): Leishmania major PTR1 (Q01782)
   inhibitors (-): 5-Deazatetrahydrofolate; Methotrexate
27. NADP+ + 5-Methyltetrahydrofolate <-> H+ + NADPH + 5,10-Methylenetetrahydrofolate
   methylenetetrahydrofolate reductase [NAD(P)H] (EC 1.5.1.20): Homo sapiens MTHFR (P42898); Saccharomyces cerevisiae MET13 (P53128), MTHFR1 (Q9SE60); Sus scrofa
   cofactors: FAD
28. NAD+ + 5-Methyltetrahydrofolate <-> NADH + H+ + 5,10-Methylenetetrahydrofolate
   methylenetetrahydrofolate reductase [NAD(P)H] (EC 1.5.1.20): Arabidopsis thaliana MTHFR1 (Q9SE60); Escherichia coli metF (P0AEZ1); Leishmania major LMJF_36_6390 (Q4Q0B9); Saccharomyces cerevisiae
   cofactors: FAD
29. H2O + 5,10-Methenyltetrahydrofolate <-> H+ + 10-Formyltetrahydrofolate
   methenyltetrahydrofolate cyclohydrolase (EC 3.5.4.9): Oryctolagus cuniculus; Photobacterium phosphoreum folD (P51696); Sus scrofa
   inhibitors (-): ATP; Folate; NAD+; NADP+
30. NADP+ + 5,10-Methylenetetrahydrofolate <-> H+ + NADPH + 5,10-Methenyltetrahydrofolate
   methylenetetrahydrofolate dehydrogenase (NADP+) (EC 1.5.1.5): Escherichia coli folD (P24186); Leishmania major Q4Q9F9; Photobacterium phosphoreum folD (P51696); Sus scrofa
   methylenetetrahydrofolate dehydrogenase (NAD+) (EC 1.5.1.15): Homo sapiens MTHFD2 (P13995)
   inhibitors (-): 3-Aminopyridine adenine dinucleotide phosphate; Diethyl pyrocarbonate; Folate; NAD+
   cofactors: Mg2+; Phosphate
31. NAD+ + 5,10-Methylenetetrahydrofolate <-> NADH + H+ + 5,10-Methenyltetrahydrofolate
   methylenetetrahydrofolate dehydrogenase (NAD+) (EC 1.5.1.15): Homo sapiens MTHFD2 (P13995); Mus musculus Mthfd2 (P18155); Saccharomyces cerevisiae MTD1 (Q02046)
   methylenetetrahydrofolate dehydrogenase (NADP+) (EC 1.5.1.5): Clostridium formicaceticum; Photobacterium phosphoreum folD (P51696)
   activators (+): Phosphate
   inhibitors (-): Folate
   cofactors: Arsenate; Mg2+; Phosphate
32. 5,10-Methylenetetrahydrofolate + FADH2 <-> FAD + 5-Methyltetrahydrofolate
33. H2O + NADP+ + 10-Formyltetrahydrofolate <-> H+ + NADPH + CO2 + 5,6,7,8-Tetrahydrofolate
   formyltetrahydrofolate dehydrogenase (EC 1.5.1.6): Rattus norvegicus Aldh1l1 (P28037); Sus scrofa
34. H2O + 10-Formyltetrahydrofolate <-> Formate + 5,6,7,8-Tetrahydrofolate
   formyltetrahydrofolate deformylase (EC 3.5.1.10): Sus scrofa
35. ADP + Phosphate + 10-Formyltetrahydrofolate <-> ATP + H2O + 5-Formyltetrahydrofolate
36. 5-Formyltetrahydrofolate <-> H2O + 5,10-Methenyltetrahydrofolate
   methenyltetrahydrofolate cyclohydrolase (EC 3.5.4.9): Sus scrofa
   inhibitors (-): 3-Aminopyridine adenine dinucleotide phosphate; Diethyl pyrocarbonate; NADP+
37. ATP + 5-Formyltetrahydrofolate <-> ADP + Phosphate + 5,10-Methenyltetrahydrofolate
   5-formyltetrahydrofolate cyclo-ligase (EC 6.3.3.2): Mycoplasma pneumoniae MPN_348 (P75430); Saccharomyces cerevisiae FAU1 (P40099)
   inhibitors (-): Sulfate
   cofactors: Mg2+